Organism: Xenopus laevis
Source: iPTMnet
Note: the organism is that of the substrates

Substrates (phosphorylation sites) (1):
- gmnc.S (geminin coiled-coil domain containing S homeolog): T153 (UniProt); PMID 20383140

Enzyme: cdk2
